Phosphatidylethanolamine Biosynthesis PE(13D5/11M5) (SMP0030346, PW031228)

Organism: Homo sapiens
Category: Metabolite Pathway / Metabolic

Summary
Phosphatidylethanolamines (PE) are a class of phospholipids that incorporate a phosphoric acid headgroup into a diacylglycerol backbone. They are the second most abundant phospholipid in eukaryotic cell membranes, and contrary to phosphatidylcholine, it is concentrated with phosphatidylserine in the cell membrane's inner leaflet. In Homo sapiens, there exist two phosphatidylethanolamine biosynthesis pathways. In the visualization, all enzymes that are dark green in colour are membrane-localized. The first pathway synthesizes phosphatidylethanolamine from ethanolamine via the Kennedy pathway. First, the cytosol-localized enzyme choline/ethanolamine kinase catalyzes the conversion of choline into phosphocholine. Second, choline-phosphate cytidylyltransferase, localized to the endoplasmic reticulum membrane, catalyzes the conversion of phosphocholine to CDP-choline. Last, choline/ethanolaminephosphotransferase catalyzes phosphatidylcholine biosynthesis from CDP-choline. It requires either magnesium or manganese ions as cofactors. Phosphatidylethanolamine is also synthesized from phosphatidylserine at the mitochondrial inner membrane by phosphatidylserine decarboxylase. Phosphatidylserine, itself, is synthesized using a base-exchange reaction with phosphatidylcholine. This reaction is catalyzed by phosphatidylserine synthase which is located in the endoplasmic reticulum membrane.

Reactions and transport
1. Ethanolamine + Adenosine triphosphate => Adenosine diphosphate + Hydrogen Ion + O-Phosphoethanolamine; catalyst: Choline kinase alpha (CHKA); EC 2.7.1.82
2. Cytidine triphosphate + O-Phosphoethanolamine => CDP-Ethanolamine + Pyrophosphate; catalyst: Ethanolamine-phosphate cytidylyltransferase (PCYT2); EC 2.7.7.14
3. CDP-Ethanolamine + DG(13D5/11M5/0:0) => Cytidine monophosphate + PE(13D5/11M5); catalyst: Choline/ethanolaminephosphotransferase 1 (CEPT1)
4. L-Serine + PC(13D5/11M5) => PS(13D5/11M5) + Choline; catalyst: Phosphatidylserine synthase 1 (PTDSS1); EC 2.7.8.-
5. PS(13D5/11M5) => PE(13D5/11M5) + Carbon dioxide; catalyst: Phosphatidylserine decarboxylase proenzyme (PISD)

Linked pathways
Phosphatidylcholine Biosynthesis via PC(13D5/11M5)

Proteins
Phosphatidylserine synthase 1 (PTDSS1, P48651); Phosphatidylserine decarboxylase proenzyme (PISD, Q9UG56); Ethanolamine-phosphate cytidylyltransferase (PCYT2, Q99447); Choline/ethanolaminephosphotransferase 1 (CEPT1, Q9Y6K0); Choline kinase alpha (CHKA, P35790)

Metabolites
Adenosine diphosphate; Adenosine triphosphate; CDP-Ethanolamine; Carbon dioxide; Choline; Cytidine monophosphate; Cytidine triphosphate; DG(13D5/11M5/0:0); Ethanolamine; Hydrogen Ion; L-Serine; O-Phosphoethanolamine; PC(13D5/11M5); PE(13D5/11M5); PS(13D5/11M5); Pyrophosphate

References
PMID 22791820, PMID 10893425, PMID 19915674, PMID 1618328, PMID 16554811, PMID 15489334, PMID 9083101, PMID 14702039